MNXR188818: Saccharopine dehydrogenase (NADP, L-lysine forming), mitochondrial

Reaction: L-lysine (MNXM1364268) + 2-oxoglutarate (MNXM1368744) + H(+) (MNXM1) + NADPH (MNXM738702) = NADP(+) (MNXM5) + L-saccharopine (MNXM735171) + H2O (WATER)
Mass and charge balanced.
EC numbers: 1.5.1.8 (saccharopine dehydrogenase (NADP(+), L-lysine-forming))

The same reaction in each source database:
- BiGG SACCD3m (Saccharopine dehydrogenase (NADP, L-lysine forming), mitochondrial): H2O H2O + Nicotinamide adenine dinucleotide phosphate + L Saccharopine C11H19N2O6 = 2-Oxoglutarate + H+ + L-Lysine + Nicotinamide adenine dinucleotide phosphate - reduced
- BiGG SACCD_c (L-lysine-alpha-ketoglutarate reductase): H2O H2O + Nicotinamide adenine dinucleotide phosphate + L Saccharopine C11H19N2O6 = 2-Oxoglutarate + H+ + L-Lysine + Nicotinamide adenine dinucleotide phosphate - reduced
- KEGG R00716 (N6-(L-1,3-dicarboxypropyl)-L-lysine:NADP+ oxidoreductase (L-lysine-forming)): N6-(L-1,3-Dicarboxypropyl)-L-lysine + NADP+ + H2O <=> L-Lysine + 2-Oxoglutarate + NADPH + H+
- MetaCyc 1.5.1.8-RXN: L-saccharopine + H2O + NADP+ <= L-lysine + 2-oxoglutarate + NADPH + H+
- Rhea 19373: L-saccharopine + NADP(+) + H2O = L-lysine + 2-oxoglutarate + NADPH + H(+)
- SABIO-RK 1088: H2O + NADP+ + N6-(L-1,3-Dicarboxypropyl)-L-lysine = H+ + L-Lysine + NADPH + 2-Oxoglutarate
- ModelSEED rxn00511 (N6-(L-1,3-Dicarboxypropyl)-L-lysine:NADP+ oxidoreductase (L-lysine-forming); (L-lysine-forming); 6-N-(L-1,3-dicarboxypropyl)-L-lysine:NADP+ oxidoreductase (L-lysine-forming); L-lysine-alpha-ketoglutarate reductase; N6-(L-1,3-dicarboxypropyl)-L-lysine:NADP+ oxidoreductase (L-lysine-forming); R00716; lysine-2-oxoglutarate reductase; lysine-ketoglutarate reductase; lysine:alpha-ketoglutarate:TPNH oxidoreductase (epsilon-N-[gultaryl-2]-L-lysine forming); saccharopine (nicotinamide adenine dinucleotide phosphate, lysine-forming) dehydrogenase; saccharopine dehydrogenase (NADP+, L-lysine-forming)): H2O + NADP + Saccharopine = NADPH + 2-Oxoglutarate + L-Lysine + H+
- ModelSEED rxn17246 (lysine-2-oxoglutarate reductase; (L-lysine-forming); 1.5.1.8-RXN.m; 6-N-(L-1,3-dicarboxypropyl)-L-lysine:NADP+ oxidoreductase (L-lysine-forming); L-lysine-alpha-ketoglutarate reductase; N6-(L-1,3-Dicarboxypropyl)-L-lysine:NADP+ oxidoreductase (L-lysine-forming); N6-(L-1,3-dicarboxypropyl)-L-lysine:NADP+ oxidoreductase (L-lysine-forming); lysine-ketoglutarate reductase; lysine:alpha-ketoglutarate:TPNH oxidoreductase (epsilon-N-[gultaryl-2]-L-lysine forming); saccharopine (nicotinamide adenine dinucleotide phosphate, lysine-forming) dehydrogenase; saccharopine dehydrogenase (NADP+, L-lysine-forming)): H2O + NADP + Saccharopine = NADPH + 2-Oxoglutarate + L-Lysine + H+
- ModelSEED rxn37893 (1.5.1.8-RXN.e; (L-lysine-forming); 6-N-(L-1,3-dicarboxypropyl)-L-lysine:NADP+ oxidoreductase (L-lysine-forming); L-lysine-alpha-ketoglutarate reductase; N6-(L-1,3-Dicarboxypropyl)-L-lysine:NADP+ oxidoreductase (L-lysine-forming); N6-(L-1,3-dicarboxypropyl)-L-lysine:NADP+ oxidoreductase (L-lysine-forming); lysine-2-oxoglutarate reductase; lysine-ketoglutarate reductase; lysine:alpha-ketoglutarate:TPNH oxidoreductase (epsilon-N-[gultaryl-2]-L-lysine forming); saccharopine (nicotinamide adenine dinucleotide phosphate, lysine-forming) dehydrogenase; saccharopine dehydrogenase (NADP+, L-lysine-forming)): H2O + NADP + Saccharopine = NADPH + 2-Oxoglutarate + L-Lysine + H+
- VMH SACCD3: Water + Nicotinamide adenine dinucleotide phosphate + L-saccharopinate(1-) => Nicotinamide adenine dinucleotide phosphate - reduced + h + 2-Oxoglutarate + L-lysine
- VMH SACCD3m: h + Nicotinamide adenine dinucleotide phosphate - reduced + 2-Oxoglutarate + L-lysine => Water + Nicotinamide adenine dinucleotide phosphate + L-saccharopinate(1-)
